GTP-binding protein RHO1 (RHO1, UniProt P06780)

Organism: Saccharomyces cerevisiae S288C

Function
Acts as a central regulator in the cell wall integrity signaling pathway, which is regulated by the cell cycle and in response to various types of cell wall stress. Integrates signals from different cell surface sensors, and activates a set of effectors, regulating processes including beta-glucan synthesis at the site of wall remodeling, gene expression related to cell wall biogenesis, organization of the actin cytoskeleton, and protein- and secretory vesicle-targeting to the growth site. Activates the protein kinase C (PKC1) MAP kinase cascade, the beta-1,3-glucan synthase (FKS1), the formin BNI1, the exocyst component SEC3 and the transcription factor SKN7. Alternates between an inactive form bound to GDP and an active form bound to GTP. Activated by the guanine nucleotide-exchange factors (GEFs) ROM1, ROM2 and TUS1, and inactivated by GTPase-activating proteins (GAPs) BAG7, BEM2, LRG1, and SAC7, and the Rho GDP-dissociation inhibitor RDI1. The different GAPs regulate RHO1 in a target-specific manner. - UniProt

Regulation
RHO1 GDP-GTP exchange protein 1 activates (+) GTP-binding protein RHO1
RHO1 GDP-GTP exchange protein 2 activates (+) GTP-binding protein RHO1
Rho1 guanine nucleotide exchange factor TUS1 activates (+) GTP-binding protein RHO1
GTPase-activating protein BEM2/IPL2 inhibits (-) GTP-binding protein RHO1
GTPase-activating protein SAC7 inhibits (-) GTP-binding protein RHO1
GTP-binding protein RHO1 activates (+) Protein kinase C-like 1
GTP-binding protein RHO1 activates (+) Protein BNI1
GTP-binding protein RHO1 activates (+) BNI1-related protein 1